B-cell linker protein with Phosphate (B-cell linker protein, BLNK, UniProt Q8WV28)

Organism: Homo sapiens
Cofactors: Phosphate

Regulation:
Tyrosine-protein kinase Lyn with Phosphate activates (+) B-cell linker protein with Phosphate
Tyrosine-protein kinase Lyn activates (+) B-cell linker protein with Phosphate
Tyrosine-protein kinase SYK with Phosphate activates (+) B-cell linker protein with Phosphate
B-cell linker protein with Phosphate activates (+) GTPase HRas with GTP
B-cell linker protein with Phosphate activates (+) Growth factor receptor-bound protein 2

Function:
Functions as a central linker protein, downstream of the B-cell receptor (BCR), bridging the SYK kinase to a multitude of signaling pathways and regulating biological outcomes of B-cell function and development. Plays a role in the activation of ERK/EPHB2, MAP kinase p38 and JNK. Modulates AP1 activation. Important for the activation of NF-kappa-B and NFAT. Plays an important role in BCR-mediated PLCG1 and PLCG2 activation and Ca(2+) mobilization and is required for trafficking of the BCR to late endosomes. However, does not seem to be required for pre-BCR-mediated activation of MAP kinase and phosphatidyl-inositol 3 (PI3) kinase signaling. May be required for the RAC1-JNK pathway. Plays a critical role in orchestrating the pro-B cell to pre-B cell transition. May play an important role in BCR-induced B-cell apoptosis.